Kinetic measurements of one enzymatic reaction
Thermotoga maritima: tryptophan synthase (EC 4.2.1.20).
  forward direction; recombinant; pH 7.5, 80 °C; concentration(unknown compound) 4e-07 to 5e-07 M, Km((3-Indolyl)-glycerol phosphate) 1.6e-05 M, kcat 4.14 s^-1, kcat/Km((3-Indolyl)-glycerol phosphate) 2.6e+05 M^-1 s^-1
  forward direction; recombinant; pH 7.5, 80 °C; concentration(unknown compound) 4e-07 to 5e-07 M, kcat 4.26 s^-1, Km(L-Serine) 0.00013 M, kcat/Km(L-Serine) 3.4e+04 M^-1 s^-1

Reaction: L-Serine + (3-Indolyl)-glycerol phosphate <-> H2O + L-Tryptophan + Glyceraldehyde 3-phosphate (SABIO-RK)